Protein lipoylation via endogenous pathway in Buchnera aphidicola subsp. Baizongia pistaciae (strain Bp)

Class: Protein modification

Sub-pathway: protein N(6)-(lipoyl)lysine from octanoyl-[acyl-carrier-protein]
Step 1 of 2: Octanoyltransferase, gene lipB (bbp_249), UniProt Q89AL8, EC 2.3.1.181
  octanoyl-[ACP] + L-lysyl-[protein] = N(6)-octanoyl-L-lysyl-[protein] + holo-[ACP] + H(+) [RHEA:17665]
  Location: Cytoplasm
  Function: Catalyzes the transfer of endogenously produced octanoic acid from octanoyl-acyl-carrier-protein onto the lipoyl domains of lipoate-dependent enzymes. Lipoyl-ACP can also act as a substrate although octanoyl-ACP is likely to be the physiological substrate.
  Evidence for the pathway: by sequence model
Step 2 of 2: Lipoyl synthase, gene lipA (bbp_250), UniProt Q89AL7, EC 2.8.1.8
  [[Fe-S] cluster scaffold protein carrying a second [4Fe-4S](2+) cluster] + N(6)-octanoyl-L-lysyl-[protein] + 2 oxidized [2Fe-2S]-[ferredoxin] + 2 S-adenosyl-L-methionine + 4 H(+) = [[Fe-S] cluster scaffold protein] + N(6)-[(R)-dihydrolipoyl]-L-lysyl-[protein] + 4 Fe(3+) + 2 hydrogen sulfide + 2 5'-deoxyadenosine + 2 L-methionine + 2 reduced [2Fe-2S]-[ferredoxin] [RHEA:16585]
  Cofactors: [4Fe-4S] cluster
  Location: Cytoplasm
  Evidence for the pathway: by sequence model
